EC 2.7.11.13: protein kinase C (BRENDA) (part 10 of 10)

Protein in Xenopus laevis: studied in [Budas 2007, Rajagopal 2008]
Activators (+) in Xenopus laevis: acetyl-beta-methylcholine [Rajagopal 2008]; phorbol 12-myristate 13-acetate [Rajagopal 2008]
Inhibitors (-) in Xenopus laevis: KGDYEKILVALCGGN (blocks Xenopus oocyte maturation) [Budas 2007]; KQKTKTIK T (blocks Xenopus oocyte maturation) [Budas 2007]; betaIIV5.3 (0.01 mM, peptide translocation inhibitor of isozyme PKC betaII) [Rajagopal 2008]; CG53353 (0.01 mM, isozyme PKC betaII antagonist) [Rajagopal 2008]; epsilonV1.2 (0.01 mM, peptide translocation inhibitor of isozyme PKC epsilon) [Rajagopal 2008]; Go6976 (0.01 mM) [Rajagopal 2008]
Source tissue in Xenopus laevis: oocyte [Rajagopal 2008]
Molecular weight in Xenopus laevis: the molecular weight of the Xenopus PKC isozyme proteins varies from 75 to 90 kDa [Rajagopal 2008]
Names used in Xenopus laevis: PKC [Budas 2007]; PKC alpha (isozyme) [Rajagopal 2008]; PKC betaII (isozyme) [Rajagopal 2008]; PKC epsilon (isozyme) [Rajagopal 2008]

Protein in Sus scrofa: studied in [Johansson 2010, Wengert 2013]
Substrates and products in Sus scrofa: ATP + histone -> ADP + phosphorylated histone [Wengert 2013]
Activators (+) in Sus scrofa: adenosine [Wengert 2013]; ATP [Wengert 2013]; phorbol myristate acetate [Wengert 2013]
Inhibitors (-) in Sus scrofa: calphostin C [Wengert 2013]
Function in Sus scrofa: physiological function (metabotropic P2Y receptor-mediates ATP stimulated Na+-ATPase activity through the activation of protein kinase C) [Wengert 2013]
Source tissue in Sus scrofa: glial cell [Johansson 2010]; neuron [Johansson 2010]; retina (bipolar cells of the retina) [Johansson 2010]; LLC-PK1 cell [Wengert 2013]
pH optimum in Sus scrofa: 7 (assay at) [Wengert 2013]
Names used in Sus scrofa: PKC-alpha [Johansson 2010]; protein kinase C [Wengert 2013]

Protein in Aplysia californica: PRKC1 (Q16974), PRKC2 (Q16975) [Pepio 1998a, Sossin 1993a, Kruger 1991]; PRKC2 (Q16975) [Pepio 1998b, Sossin 1993b]
Metals and ions in Aplysia californica: Ca2+ (enzyme is dependent on Ca2+) [Pepio 1998a]; Ca2+ (activates) [Sossin 1993a]
Activators (+) in Aplysia californica: phosphatidylserine (stimulates) [Pepio 1998a]; phosphatidylserine (PKC Apl I requires much less phosphatidylserine for activation than does purified PKC Apl II) [Pepio 1998a, Pepio 1998b]
Source tissue in Aplysia californica: nervous system [Sossin 1993a]; sensory cell [Kruger 1991]
Names used in Aplysia californica: Calcium-dependent protein kinase C [Pepio 1998a, Sossin 1993a, Kruger 1991]; calcium-independent protein kinase C [Pepio 1998a, Sossin 1993a, Kruger 1991, Pepio 1998b, Sossin 1993b]; PKC Apl I [Pepio 1998a]; PKC Apl II [Pepio 1998b]

Protein in Cricetulus griseus: studied in [Lewis 2010]
Substrates and products in Cricetulus griseus: ATP + mutant protein p22phox(P156Q) -> ADP + phosphorylated mutant protein p22phox(P156Q) [Lewis 2010]; ATP + mutant protein p22phox(T132A) -> ADP + phosphorylated mutant protein p22phox(T132A) [Lewis 2010]; ATP + NADPH oxidase -> ADP + phosphorylated NADPH oxidase [Lewis 2010]; ATP + protein p22phox -> ADP + phosphorylated protein p22phox (threonine 147 of protein p22phox is phosphorylated by PKC-alpha and PKC-delta isoforms in vitro) [Lewis 2010]; no phosphorylation of the mutant protein p22phox (T147A) by PKC-alpha or PKC-delta in vitro [Lewis 2010]
Cofactors in Cricetulus griseus: ATP [Lewis 2010]
Activators (+) in Cricetulus griseus: PKC is activated by the addition of 0.03 mg/ml 10:0 1,2-didecanoyl-sn-glycero-3-phosphate, 0.01 mg/ml 1-oleoyl-2-acetoyl-sn-glycerol, and 0.6 mM CaCl2 (no CaCl2 for isoform PKC-delta) for 30 min at 37°C [Lewis 2010]
Source tissue in Cricetulus griseus: CHO-91-47-67 cell [Lewis 2010]; CHO-K1 cell [Lewis 2010]
Names used in Cricetulus griseus: PKC-alpha (isoform) [Lewis 2010]; PKC-delta (isoform) [Lewis 2010]

Protein in Caenorhabditis elegans: tpa-1 (P34722) [Sano 1995, Tabuse 1989]; pkc-1 (P34885) [Land 1994]; multiple isozymes: classical isozymes alpha, betaI, betaII, and gamma, novel isozymes delta, epsilon, eta, and theta [Spitaler 2004]
Natural substrates and products in Caenorhabditis elegans: PKC isozymes are involved in signal transduction, required for host defense [Spitaler 2004]
Localisation in Caenorhabditis elegans: cytoskeleton (associated with) [Land 1994]; membrane (associated with) [Land 1994]
Source tissue in Caenorhabditis elegans: larva (abundant at the earliest larval stage, but their relative concentrations decrease coordinately in late larvae) [Land 1994]
Names used in Caenorhabditis elegans: protein kinase C-like 1 [Sano 1995, Tabuse 1989]; PKC1B [Land 1994]; protein kinase C-like 2 [Land 1994]; PKC [Spitaler 2004]

Protein in Heteropneustes fossilis: catfish, female [Chaube 2005]
Natural substrates and products in Heteropneustes fossilis: PKC is involved in signal transduction in the triiodothyronine-activation of forebrain, i.e. telencephalon and hypothalamus [Chaube 2005]
Cofactors in Heteropneustes fossilis: ATP [Chaube 2005]
Inhibitors (-) in Heteropneustes fossilis: calphostin-C (inhibition of triiodothyronine-activation in forebrain, overview, can be partially reversed by triiodothyronone, i.e. T3) [Chaube 2005]
Source tissue in Heteropneustes fossilis: forebrain [Chaube 2005]; hypothalamus [Chaube 2005]; telencephalon [Chaube 2005]
pH optimum in Heteropneustes fossilis: 6.2 (assay at) [Chaube 2005]
Temperature optimum in Heteropneustes fossilis: 30 °C (assay at) [Chaube 2005]
Names used in Heteropneustes fossilis: PKC [Chaube 2005]

Protein in Neurospora crassa: studied in [Khatun 2011]
Substrates and products in Neurospora crassa: Arg-Phe-Ala-Arg-Lys-Gly-Ser-Leu-Arg-Gln-Lys-Asn-Val + ATP -> Arg-Phe-Ala-Arg-Lys-Gly-phosphoSer-Leu-Arg-Gln-Lys-Asn-Val + ADP [Khatun 2011]
Activators (+) in Neurospora crassa: diacylglycerol [Khatun 2011]; phorbol ester [Khatun 2011]
Localisation in Neurospora crassa: cytoplasm (translocation form cytoplasm to plasma membrane after addition of phorbol 12-myristate 13-acetate or 1,2-dioctanoyl-sn-glycerol) [Khatun 2011]; plasma membrane (using a PKC-GFP fusion protein it is shown that NPKC localizes to growing tips and sub-apical plasma membrane in actively growing hyphae) [Khatun 2011]
pH optimum in Neurospora crassa: 7.4 (assay at) [Khatun 2011]
Temperature optimum in Neurospora crassa: 37 °C (assay at) [Khatun 2011]
Cloning in Neurospora crassa: expressed as a PKC-GFP fusion protein in Neurospora conidiospores [Khatun 2011]
Names used in Neurospora crassa: NPKC [Khatun 2011]

Protein in Choristoneura fumiferana: B7SJR4 [Quan 2008]
Activators (+) in Choristoneura fumiferana: phorbol 12-myristate 13-acetate (100 nM) [Quan 2008]
Localisation in Choristoneura fumiferana: cytosol (inactive enzyme) [Quan 2008]; plasma membrane (active enzyme) [Quan 2008]
Source tissue in Choristoneura fumiferana: FPMI-CF-203 cell [Quan 2008]
Molecular weight in Choristoneura fumiferana: 76000 Da (deduced from amino acid sequence) [Quan 2008]
pI in Choristoneura fumiferana: 6.7 (deduced from amino acid sequence) [Quan 2008]
Cloning in Choristoneura fumiferana: expressed in Sf9 cells using a baculovirus expression system [Quan 2008]
Names used in Choristoneura fumiferana: PKC1 [Quan 2008]

Protein in Hemicentrotus pulcherrimus: M5AWX6 [Yazaki 2013]
Natural substrates and products in Hemicentrotus pulcherrimus: ATP + beta-catenin -> ADP + phosphorylated beta-catenin [Yazaki 2013]
Activators (+) in Hemicentrotus pulcherrimus: phorbol-12-myristate-13-acetate [Yazaki 2013]
Inhibitors (-) in Hemicentrotus pulcherrimus: FARRGALRQ [Yazaki 2013]; Goe6976 [Yazaki 2013]
Source tissue in Hemicentrotus pulcherrimus: embryo [Yazaki 2013]
Cloning in Hemicentrotus pulcherrimus: expressed in Escherichia coli BL21 cells [Yazaki 2013]
Purification in Hemicentrotus pulcherrimus: GST bind resin column chromatography [Yazaki 2013]
Names used in Hemicentrotus pulcherrimus: PKC [Yazaki 2013]

Protein in Mammalia: studied in [Kemp 1994]
Natural substrates and products in Mammalia: ATP + a protein -> ADP + a phosphoprotein [Kemp 1994]
Substrates and products in Mammalia: the enzyme depends on basic residues for substrate recognition, autoregulation by a pseudosubstrate mechanism, overview [Kemp 1994]
Cofactors in Mammalia: ATP [Kemp 1994]
Metals and ions in Mammalia: Mg2+ [Kemp 1994]
Activators (+) in Mammalia: autoregulation by a pseudosubstrate mechanism, overview [Kemp 1994]
Inhibitors (-) in Mammalia: the enzyme is inhibited by its regulatory subunit masking the active site, autoregulation by a pseudosubstrate mechanism, overview [Kemp 1994]
Names used in Mammalia: PKC [Kemp 1994]

Protein in Trichoderma reesei: pkc1 (Q99014) [Morawetz 1996]
Activators (+) in Trichoderma reesei: Phospholipid (stimulates) [Morawetz 1996]
Subunits in Trichoderma reesei: x * 126000 [Morawetz 1996]
Molecular weight in Trichoderma reesei: 126000 Da (x * 126000) [Morawetz 1996]
Purification in Trichoderma reesei: partial [Morawetz 1996]
Names used in Trichoderma reesei: protein kinase C-like [Morawetz 1996]

Protein in Schizosaccharomyces pombe: pck1 (P36582), pck2 (P36583) [Toda 1993]; pck2 (P36583) [Ding 2000, Mazzei 1993]
Inhibitors (-) in Schizosaccharomyces pombe: staurosporine [Toda 1993]
Names used in Schizosaccharomyces pombe: protein kinase C-like 1 [Toda 1993]; protein kinase C-like 2 [Toda 1993, Ding 2000, Mazzei 1993]

Protein in Candida albicans: PKC1 (P43057) [Paravicini 1996]
Substrates and products in Candida albicans: ATP + myelin basic protein -> ADP + phosphorylated myelin basic protein [Paravicini 1996]; preferably phosphorylates the Saccharomyces cerevisiae Pkc1p pseudosubstrate peptide and myelin basic protein, but not histones, protamine or dephosphorylated casein [Paravicini 1996]
Names used in Candida albicans: Capkc1p [Paravicini 1996]; protein kinase C-like 1 [Paravicini 1996]

Protein in Solanum lycopersicum: studied in [Spitaler 2004]
Natural substrates and products in Solanum lycopersicum: PKC isozymes are involved in signal transduction, required for defense against fungal infection [Spitaler 2004]
Source tissue in Solanum lycopersicum: plant [Spitaler 2004]
Names used in Solanum lycopersicum: PKC-like kinase [Spitaler 2004]

Protein in Aspergillus niger: pkcA (Q00078) [Morawetz 1996]
Activators (+) in Aspergillus niger: Phorbol esters (stimulate) [Morawetz 1996]
Names used in Aspergillus niger: protein kinase C-like [Morawetz 1996]

Protein in Mus musculus C57BL/6: C57BL/6 mice [Eun 2006]
Natural substrates and products in Mus musculus C57BL/6: ATP + myristoylated alanine-rich C kinase substrate -> ADP + phosphorylated myristoylated alanine-rich C kinase substrate (the substrate is involved in actincytoskeletal rearrangement in response to extra-cellular stimuli, phosphorylation of MARCKS is dramatically upregulated specifically in microglial cells after kainic acid-induced seizures, but not in other types of glial cells, overview) [Eun 2006]
Substrates and products in Mus musculus C57BL/6: ATP + myristoylated alanine-rich C kinase substrate -> ADP + phosphorylated myristoylated alanine-rich C kinase substrate [Eun 2006]

References:
[Kemp 1994] Kemp, B.E.; Parker, M.W.; Hu, S.; Tiganis, T.; House, C. Substrate and pseudosubstrate interactions with protein kinases: determinants of specificity (1994), Trends Biochem. Sci., 19, 440-444.
[Sano 1995] Sano, T.; Tabuse, Y.; Nishiwaki, K.; Miwa, J. The tpa-1 gene of Caenorhabditis elegans encodes two proteins similar to Ca(2+)-independent protein kinase Cs: evidence by complete genomic and complementary DNA sequences of the tpa-1 gene (1995), J. Mol. Biol., 251, 477-485.
[Tabuse 1989] Tabuse, Y.; Nishiwaki, K.; Miwa, J. Mutations in a protein kinase C homolog confer phorbol ester resistance on Caenorhabditis elegans (1989), Science, 243, 1713-1716.
[Land 1994] Land, M.; Islas-Trejo, A.; Freedman, J.H.; Rubin, C.S. Structure and expression of a novel, neuronal protein kinase C (PKC1B) from Caenorhabditis elegans. PKC1B is expressed selectively in neurons that receive, transmit, and process environmental signals (1994), J. Biol. Chem., 269, 9234-9244.
[Toda 1993] Toda, T.; Shimanuki, M.; Yanagida, M. Two novel protein kinase C-related genes of fission yeast are essential for cell viability and implicated in cell shape control (1993), EMBO J., 12, 1987-1995.
[Ding 2000] Ding, D.Q.; Tomita, Y.; Yamamoto, A.; Chikashige, Y.; Haraguchi, T.; Hiraoka, Y. Large-scale screening of intracellular protein localization in living fission yeast cells by the use of a GFP-fusion genomic DNA library (2000), Genes Cells, 5, 169-190.
[Mazzei 1993] Mazzei, G.J.; Schmid, E.M.; Knowles, J.K.; Payton, M.A.; Maundrell, K.G. A Ca(2+)-independent protein kinase C from fission yeast (1993), J. Biol. Chem., 268, 7401-7406.
[Paravicini 1996] Paravicini, G.; Mendoza, A.; Antonsson, B.; Cooper, M.; Losberger, C.; Payton, M.A. The Candida albicans PKC1 gene encodes a protein kinase C homolog necessary for cellular integrity but not dimorphism (1996), Yeast, 12, 741-756.
[Morawetz 1996] Morawetz, R.; Lendenfeld, T.; Mischak, H.; Muhlbauer, M.; Gruber, F.; Goodnight, J.; de Graaff, L.H.; Visser, J.; Mushinski, J.F.; Kubicek, C.P. Cloning and characterisation of genes (pkc1 and pkcA) encoding protein kinase C homologues from Trichoderma reesei and Aspergillus niger (1996), Mol. Gen. Genet., 250, 17-28.
[Pepio 1998a] Pepio, A.M.; Fan, X.; Sossin, W.S. The role of C2 domains in Ca2+-activated and Ca2+-independent protein kinase Cs in aplysia (1998), J. Biol. Chem., 273, 19040-19048.
[Sossin 1993a] Sossin, W.S.; Diaz-Arrastia, R.; Schwartz, J.H. Characterization of two isoforms of protein kinase C in the nervous system of Aplysia californica (1993), J. Biol. Chem., 268, 5763-5768.
[Kruger 1991] Kruger, K.E.; Sossin, W.S.; Sacktor, T.C.; Bergold, P.J.; Beushausen, S.; Schwartz, J.H. Cloning and characterization of Ca2+-dependent and Ca2+-independent PKCs expressed in Aplysia sensory cells (1991), J. Neurosci., 11, 2303-2313.
[Pepio 1998b] Pepio, A.M.; Sossin, W.S. The C2 domain of the Ca2+-independent protein kinase C Apl II inhibits phorbol ester binding to the C1 domain in a phosphatidic acid-sensitive manner (1998), Biochemistry, 37, 1256-1263.
[Sossin 1993b] Sossin, W.S.; Schwartz, J.H. Ca2+-independent protein kinase Cs contain an amino-terminal domain similar to the C2 consensus sequence (1993), Trends Biochem. Sci., 18, 207-208.
[Chaube 2005] Chaube, R.; Joy, K.P. Cyclic AMP-protein kinase A and protein kinase C mediate in vitro T activation of brain tyrosine hydroxylase in the female catfish Heteropneustes fossilis (2005), J. Neuroendocrinol., 17, 91-96.
[Spitaler 2004] Spitaler, M.; Cantrell, D.A. Protein kinase C and beyond (2004), Nat. Immunol., 5, 785-790.
[Budas 2007] Budas, G.R.; Koyanagi, T.; Churchill, E.N.; Mochly-Rosen, D. Competitive inhibitors and allosteric activators of protein kinase C isoenzymes: a personal account and progress report on transferring academic discoveries to the clinic (2007), Biochem. Soc. Trans., 35, 1021-1026.
[Eun 2006] Eun, S.Y.; Kim, E.H.; Kang, K.S.; Kim, H.J.; Jo, S.A.; Kim, S.J.; Jo, S.H.; Kim, S.J.; Blackshear, P.J.; Kim, J. Cell type-specific upregulation of myristoylated alanine-rich C kinase substrate and protein kinase C-alpha, -beta I, -beta II, and -delta in microglia following kainic acid-induced seizures (2006), Exp. Mol. Med., 38, 310-319.
[Rajagopal 2008] Rajagopal, S.; Fang, H.; Patanavanich, S.; Sando, J.J.; Kamatchi, G.L. Protein kinase C isozyme-specific potentiation of expressed Cav 2.3 currents by acetyl-beta-methylcholine and phorbol-12-myristate,13-acetate (2008), Brain Res., 1210, 1-10.
[Quan 2008] Quan, G.X.; Doucet, D.; Ladd, T.; Krell, P.J.; Arif, B.M. Cloning and characterization of a protein kinase C gene from the spruce budworm, Choristoneura fumiferana (2008), Insect Biochem. Mol. Biol., 38, 984-992.
[Lewis 2010] Lewis, E.M.; Sergeant, S.; Ledford, B.; Stull, N.; Dinauer, M.C.; McPhail, L.C. Phosphorylation of p22phox on threonine 147 enhances NADPH oxidase activity by promoting p47phox binding (2010), J. Biol. Chem., 285, 2959-2967.
[Johansson 2010] Johansson, U.E.; Eftekhari, S.; Warfvinge, K. A battery of cell- and structure-specific markers for the adult porcine retina (2010), J. Histochem. Cytochem., 58, 377-389.
[Wengert 2013] Wengert, M.; Ribeiro, M.C.; Abreu, T.P.; Coutinho-Silva, R.; Leao-Ferreira, L.R.; Pinheiro, A.A.; Caruso-Neves, C. Protein kinase C-mediated ATP stimulation of Na(+)-ATPase activity in LLC-PK1 cells involves a P2Y2 and/or P2Y4 receptor (2013), Arch. Biochem. Biophys., 535, 136-142.
[Khatun 2011] Khatun, R.; Lakin-Thomas, P. Activation and localization of protein kinase C in Neurospora crassa (2011), Fungal Genet. Biol., 48, 465-473.
[Yazaki 2013] Yazaki, I.; Tsurugaya, T.; Santella, L.; Chun, J.; Amore, G.; Kusunoki, S.; Asada, A.; Togo, T.; Akasaka, K. Ca2+ influx-linked protein kinase C activity regulates the beta-catenin localization, micromere induction signalling and the oral-aboral axis formation in early sea urchin embryos (2013), Zygote, 23, 426-446.